Malonyl-CoA biosynthesis in Cereibacter sphaeroides (strain ATCC 17029 / ATH 2.4.9) (Rhodobacter sphaeroides)

Class: Lipid metabolism

Sub-pathway: malonyl-CoA from acetyl-CoA
Step 1 of 1: Acetyl-coenzyme A carboxylase carboxyl transferase subunit alpha, gene accA (Rsph17029_0419), UniProt A3PGR9, EC 2.1.3.15
  N(6)-carboxybiotinyl-L-lysyl-[protein] + acetyl-CoA = N(6)-biotinyl-L-lysyl-[protein] + malonyl-CoA [RHEA:54728]
  Location: Cytoplasm
  Evidence for the pathway: by sequence model
